Mir125a (MGI:MGI:2676809)
Organism: Mus musculus
Type: Gene Ontology causal activity model

Annotated activities:
- Mir125a acts causally upstream of or within cellular response to lipopolysaccharide [PMID 18762567]
- Mir125a acts causally upstream of or within BMP signaling pathway (occurs in embryonic stem cell) [PMID 22751012]
- Mir125a acts causally upstream of or within cellular response to estrogen stimulus [PMID 18791161]
- Mir125a acts causally upstream of or within long-term synaptic potentiation [PMID 25858512]
- Mir125a acts causally upstream of or within ossification [PMID 25751060]
- Mir125a acts causally upstream of or within cellular response to leukemia inhibitory factor [PMID 19621438]
- Mir125a acts causally upstream of or within miRNA-mediated gene silencing by inhibition of translation (occurs in embryonic stem cell; input Vsir) [PMID 22751012]
- Mir125a acts causally upstream of or within negative regulation of stem cell differentiation [PMID 22751012]
- Mir125a acts causally upstream of or within regulation of erythrocyte differentiation [PMID 20660734]
- Mir125a acts causally upstream of or within miRNA-mediated post-transcriptional gene silencing (input Trim71) [PMID 19898466]
Other statements:
- Mir125a (located in synapse) [PMID 22897173]